Data upload to Parkinson´s disease (PD) map (June 2015 release)
Bioinformatics Mining and Modeling Methods for the Identification of Disease Mechanisms in Neurodegenerative Disorders. Martin Hofmann-Apitius, et al. Int J Mol Sci. 2015 Dec;16(12):29179-29206. PMC4691095, F4

Data upload to Parkinson´s disease (PD) map (June 2015 release). (A) Differential gene expression (false-discovery-rate (FDR) <0.05) from a meta-analysis of eight transcriptome data sets, comparing human post-mortem brain samples from PD vs. healthy controls displayed on the full PD map []; (B) Section of the mitochondrial electron transport chain; (C) Section of the cAMP responsive element binding protein (CREB) signaling pathway; (D) Age-dependent differentially expressed genes from healthy aging brain []. Section of the CREB signaling pathway. Color-code: green = up regulation, red = down regulation.

Possible Mus musculus genes, matched automatically to the figure's text: Crtc2, Crtc1, te
